Organism: Homo sapiens

Complexes listed under this subunit:
1. [this subunit] x2 [PDB; PDB:1oki]

Subunit: CRYBB1